Relations of Homo sapiens LHPP in Recon X, through Pathway Commons
These relations were computed from reaction records, so a cited paper may support only one of the underlying steps.

LHPP catalyses a step that follows the step catalysed by FLAD1 [PMID 656444, 4130389, 6022858, 12801912, 14977409, 16430861 and 4 more].
LHPP catalyses a step that precedes the step catalysed by DEGS1 [PMID 9188692, 14977409, 17466261]; ENPP1 [PMID 1315502, 14977409, 17466261]; PRODH2 [PMID 10192398, 14977409, 17466261].
LHPP controls consumption of Diphosphate [PMID 10542310, 16300924].
LHPP controls production of hydrogenphosphate [PMID 656444, 4130389, 6022858, 10542310, 12801912, 16300924 and 2 more]; proton [PMID 10542310, 16300924].
LHPP controls transport of the chemical FAD [PMID 14977409, 17466261].